Regulated entity: CDC42EP4
Type: protein
Organism: Homo sapiens
Identifier: Q9H3Q1
Protein name: Cdc42 effector protein 4

Curated causal relations that act on it:
PRKCA (Protein kinase C alpha type) down-regulates the activity of CDC42EP4 by phosphorylation at Ser80 (SSKRSLLsRKFRGSK), Ser18 (SVHSKRRsRADLTAE).
  Evidence (PMID 25086031; Homo sapiens, MCF-10A cell): Cdc42 effector protein-4 (CEP4) was recently identified by our laboratory to be a substrate of multiple PKC isoforms in non-transformed MCF-10A human breast cells. MS/MS analysis verified that Ser(18) and Ser(80) were directly phosphorylated by PKCα in vitro. Phosphorylation of CEP4 severely diminished its affinity for Cdc42 while promoting Rac activation and formation of filopodia (microspikes).